A biosynthetic gene cluster
Organism: Pseudomonas  chlororaphis subsp. aurantiaca DSM 19603 (NCBI taxon 86192)
Biosynthetic class: NRPS, Type I
Locus: CP027746, positions 4170896-4209524. Evidence linking the locus to the compound: Correlation of genomic and metabolomic data [doi:10.1128/msystems.00988-22]
Annotation: completeness complete, quality high, entry retired (Missing compound name).

References: doi:10.1128/msystems.00988-22

This cluster makes  (MIBiG BGC0002778).

